Pathway figure: Identification of a fluorometabolite from Streptomyces sp. MA37: (2R3S4S)-5-fluoro-2,3,4-trihydroxypentanoic acid
Paper: Identification of a fluorometabolite from Streptomyces sp. MA37: (2R3S4S)-5-fluoro-2,3,4-trihydroxypentanoic acid †Electronic supplementary information (ESI) available: The fdr gene cluster was deposited in EMBL Nucleotide Sequence Database under the accession no: LN612605. See DOI: 10.1039/c4sc03540b . Long Ma, et al. Chem Sci. 2015 Feb 1;6(2):1414-1419. PMC5947533, SF1

Caption: . Biosynthetic pathway to FAc 1 and 4-FT 2 in actinomycete bacteria.
